Regulated entity: NfKb-p65/p50
Type: complex
Organism: Homo sapiens
Identifier: SIGNOR-C13
Members: NFKB1, RELA

Curated causal relations that act on it:
- GSK3B (Glycogen synthase kinase-3 beta) up-regulates the activity of NfKb-p65/p50 (complex) (indirect).
  Evidence (PMID 25309941): Following GSK3β activation, NF-κB is translocated from the cytoplasm to the nucleus and binds transcriptional sites with CBP leading to an increase in the transcription of pro-inflammatory cytokines (IL-1β, TNF-α, and IL-6).
- IL17R complex (complex: IL17RC, IL17RA) up-regulates the activity of NfKb-p65/p50 (complex) (indirect).
  Evidence (PMID 8777726; Mus musculus, NIH-3T3 cell): 3T3 cells were preincubated with an IL-17Rspecific antiserum and then assayed for NF-KB activation by HVS13. Preincubation with the IL-1 7R antiserum dramatically decreased the NF-KB activity induced by HVSl3 as compared with cells preincubated with an irrelevant rat antiserum (Figure 5C). This result indicated that the engagement of the IL-17R by its ligands induced NF-KB activity.
- IL1R1 (Interleukin-1 receptor type 1) up-regulates the activity of NfKb-p65/p50 (complex) (indirect).
  Evidence (PMID 9625767; Homo sapiens): Il-1 binding to its receptor triggers a cascade of signaling events, including activation of the stress-activated mitogen-activated protein (map) kinases, c-jun nh2-terminal kinase (jnk) and p38 map kinase, as well as transcription factor nuclear factor kappab (nf-kappab)
- LMP1 (Latent membrane protein 1, Human herpesvirus 4 strain B95-8) up-regulates the activity of NfKb-p65/p50 (complex) (indirect).
  Evidence (PMID 26428373; Homo sapiens): Soon, it has been recognized that TES1 and 2 coincide with two regions named C-terminal activating regions (CTAR) 1 and 2, respectively, that are responsible for interaction of LMP1 with cellular signaling molecules. Early studies revealed that both CTAR1 and CTAR2 contribute to the activation of NF-κB, Later, it became evident that CTAR1 primarily activates the non-canonical NF-κB pathway, while CTAR2 is responsible for canonical NF-κB activation.
- MAP3K14 (Mitogen-activated protein kinase kinase kinase 14) up-regulates NfKb-p65/p50 (complex) (indirect).
  Evidence (PMID 9020361; Homo sapiens): Nik stimulates nf-kappab activity
- MAP3K7 (Mitogen-activated protein kinase kinase kinase 7) up-regulates the activity of NfKb-p65/p50 (complex) (indirect).
  Evidence (PMID 9480845; Homo sapiens): Overexpression of tak1 together with its activator protein, tak1 binding protein 1 (tab1), induced the nuclear translocation of nf-kappa b p50/p65 heterodimer accompanied by the degradation of i kappa b alpha and i kappa b beta, and the expression of kappa b-dependent reporter gene...[]...These Results suggest that tak1 induces nf-kappa b activation through a novel nik-independent signaling pathway
- NOD1 (Nucleotide-binding oligomerization domain-containing protein 1) up-regulates NfKb-p65/p50 (complex) (indirect).
  Evidence (PMID 18079694; Homo sapiens): Nod1 and Nod2 stimulation activates NF-kappaB through RICK, a caspase-recruitment domain-containing kinase.
- NOD2 (Nucleotide-binding oligomerization domain-containing protein 2) up-regulates NfKb-p65/p50 (complex) (indirect).
  Evidence (PMID 18079694; Homo sapiens): Nod1 and Nod2 stimulation activates NF-kappaB through RICK, a caspase-recruitment domain-containing kinase.
- RIOK1 (Serine/threonine-protein kinase RIO1) up-regulates the activity of NfKb-p65/p50 (complex) (indirect).
  Evidence (PMID 28499923): Furthermore, we show that RIOK1 activates NF-κB signaling and promotes cell cycle progression.
- SLC44A2 (Choline transporter-like protein 2) up-regulates NfKb-p65/p50 (complex) (indirect).
  Evidence (PMID 12761501; Homo sapiens): Large-scale identification and characterization of human genes that activate NF-kappaB and MAPK signaling pathways
- TGFB1 (Transforming growth factor beta-1 proprotein) up-regulates NfKb-p65/p50 (complex) (indirect).
  Evidence (PMID 18586026; Homo sapiens): These data show that tgf-beta-induced nf-kappab activation is through tak1/mek-mediated aktactivation, which is essential for tgf-beta to support of osteoclast survival
- TLR4 (Toll-like receptor 4) up-regulates the activity of NfKb-p65/p50 (complex) (indirect).
  Evidence (PMID 7635431; Homo sapiens, macrophage): The activation of NF-kB is triggered by different stimuli, eg., lipopolysaccharides (LPSs), muramyl peptides, viruses,e inflammatory cytokines tumor necrosis factor-alpha(TNF-a) and interleukin (IL)-1b, irradiation, and reactive xygen intermediates (H2O2).
- TNF (Tumor necrosis factor) up-regulates the activity of NfKb-p65/p50 (complex) (indirect).
  Evidence (PMID 8530143; Homo sapiens): Data from our laboratory demonstrate that the TNF signal transduction pathway-mediating NF-kappa B activation involves two phospholipases, a phosphatidylcholine-specific phospholipase C (PC-PLC) and an endosomal acidic sphingomyelinase (aSMase). The aSMase activation by TNF is secondary to the generation of 1,2-diacylglycerol (DAG) produced by a TNF-responsive PC-PLC. SMase and its product ceramide induce degradation of the NF-kappa B inhibitor I kappa B as well as NF-kappa B activation.
- TNFRSF11A (Tumor necrosis factor receptor superfamily member 11A) up-regulates the activity of NfKb-p65/p50 (complex) (indirect).
  Evidence (PMID 10075662; Homo sapiens): RANK activates NF-κB by interacting with TRAF6 via a novel TRAF6 interaction motif and TRAF6 potentially activates NIK, leading to NF-κB activation.
- TNFRSF17 (Tumor necrosis factor receptor superfamily member 17) up-regulates NfKb-p65/p50 (complex) (indirect).
  Evidence (PMID 10903733; Homo sapiens): Bcma overexpression induces nf-kb activation
- USP6 (Ubiquitin carboxyl-terminal hydrolase 6) up-regulates NfKb-p65/p50 (complex) (indirect).
  Evidence (PMID 20418905; Homo sapiens): These data confirm that tre17 activates nfkappab in a usp-dependent manner
- nitric oxide (small molecule) up-regulates NfKb-p65/p50 (complex).
  Evidence (PMID 20219869; Homo sapiens, skeletal muscle): Similarly, exposure of cells to oxidative stress, in particular, nitric oxide (NO) or peroxynitrite (ONOO), can activate NF-kB and cause its translocation.
- CASP8AP2 (CASP8-associated protein 2) up-regulates NfKb-p65/p50 (complex) by binding.
  Evidence (PMID 22075988; Homo sapiens): In addition, both cleavage products of c-flip turned out to be inducers of nf-kb activity by binding to the ikk complex.
- DHX9 (ATP-dependent RNA helicase A) up-regulates the activity of NfKb-p65/p50 (complex) by binding.
  Evidence (PMID 30137501; Homo sapiens, HEK-293 cell): A DNA-sensing-independent Role of a Nuclear RNA Helicase, DHX9, in Stimulation of NF-κB-mediated Innate Immunity Against DNA Virus Infection. Taken together, our results show a critical role of nuclear DHX9 (as a transcription coactivator) in the stimulation of NF-κB-mediated innate immunity against DNA virus infection, independently of DHX9's DNA-sensing function. DHX9 interacts with NF-κB p65 and RNAPII in the nucleus during DNA virus infection
- DPF2 (Zinc finger protein ubi-d4) up-regulates the activity of NfKb-p65/p50 (complex) by binding.
  Evidence (PMID 20460684; Homo sapiens, HEK-293 cell): REQ is required for the oncogenic activity induced by RelB/p52. . Through in vitro binding experiments, REQ was found to bind to several SWI/SNF complex subunits and also to the p52 NF-κB subunit through its nuclear localization signal containing the N-terminal region. In this study, we present evidence that REQ is a specific adaptor protein that links RelB/p52 with Brm-type SWI/SNF complexes and thereby plays pivotal roles at the most downstream stages of the noncanonical NF-κB pathway. We further show that REQ is required for oncogenesis in several human tumor cell lines in which the noncanonical NF-κB pathway is aberrantly regulated.REQ and Brm specifically promote RelB/p52-dependent transcriptional activity.
- NSD1 (Histone-lysine N-methyltransferase, H3 lysine-36 specific) up-regulates NfKb-p65/p50 (complex) by methylation.
  Evidence (PMID 20080798; Homo sapiens): Fbxl11 and nsd1 have opposite effects on nf-kb; both bind to p65 subunit after activation of nf-kb. / nsd1 activates nf-kb and reverses the inhibitory effect of fbxl11 / these data confirm that fbxl11 and nsd1 constitute an enzyme pair that methylates and demethylates p65 on k218 and 221 in response to cytokine stimulation.
- GSK3B (Glycogen synthase kinase-3 beta) up-regulates NfKb-p65/p50 (complex) by phosphorylation.
  Evidence (PMID 17183360; Homo sapiens): Rela is phosphorylated at: ser276 by the catalytic subunit of protein kinase a (pkac), msk1 and msk2; at ser311 by the atypical pkczeta; at ser468 by ikkbeta, ikkepsilon and glycogen-synthase kinase-3beta (gsk3beta); at ser529 by ck2; and at ser536 by ikkbeta, ikkalfa, ikkepsilon, nf-kb activating kinase (nak, also known as tank-binding kinase-1 tbk1)) and rsk1 (also known as p90 ribosomal protein s6 kinase (p90s6k) .
  Evidence (PMID 16407239; Homo sapiens, T-lymphocyte): Rela is phosphorylated at: ser276 by the catalytic subunit of protein kinase a (pkac), msk1 and msk2; at ser311 by the atypical pkczeta; at ser468 by ikkbeta, ikkepsilon and glycogen-synthase kinase-3beta (gsk3beta); at ser529 by ck2; and at ser536 by ikkbeta, ikkalfa, ikkepsilon, nf-kb activating kinase (nak, also known as tank-binding kinase-1 tbk1)) and rsk1 (also known as p90 ribosomal protein s6 kinase (p90s6k) .
- IKBKE (Inhibitor of nuclear factor kappa-B kinase subunit epsilon) up-regulates the activity of NfKb-p65/p50 (complex) by phosphorylation.
  Evidence (PMID 15489227; Homo sapiens): Constitutive and interleukin-1-inducible Phosphorylation of p65 NF-{kappa}B at Serine 536 Is Mediated by Multiple Protein Kinases Including I{kappa}B Kinase (IKK)-{alpha}, IKK{beta}, IKK{epsilon}, TRAF Family Member-Associated (TANK)-binding Kinase 1 (TBK1). Overexpressed ikkepsilon and tbk1 phosphorylate ser-536 in vivo and in vitro.
- IKBKG (NF-kappa-B essential modulator) up-regulates NfKb-p65/p50 (complex) by phosphorylation; acting in IKK-complex.
  Evidence (PMID 15489227; Homo sapiens): Chromatographic fractionation of cell extracts allowed the identification of two distinct enzymatic activities phosphorylating ser-536. Peak 1 represents an unknown kinase, whereas peak 2 contained ikkalpha, ikkbeta, ikkepsilon, and tbk1. collectively, our results provide evidence for at least five kinases that converge on ser-536 of p65 and a novel function for this phosphorylation site in the recruitment of components of the basal transcriptional machinery to the interleukin-8 promoter.
- IKK-complex (complex: IKBKB, CHUK, IKBKG) up-regulates NfKb-p65/p50 (complex) by phosphorylation.
  Evidence (PMID 15489227; Homo sapiens): Chromatographic fractionation of cell extracts allowed the identification of two distinct enzymatic activities phosphorylating ser-536. Peak 1 represents an unknown kinase, whereas peak 2 contained ikkalpha, ikkbeta, ikkepsilon, and tbk1. collectively, our results provide evidence for at least five kinases that converge on ser-536 of p65 and a novel function for this phosphorylation site in the recruitment of components of the basal transcriptional machinery to the interleukin-8 promoter.
  Evidence (PMID 19609947; Homo sapiens, HEK-293 cell): Our data suggest that the stimulation of nfkb by akt is dependent on the phosphorylation of p65 at s534, mediated by ikk (ikb kinase) alfa and beta.
- PRKACA (cAMP-dependent protein kinase catalytic subunit alpha) up-regulates NfKb-p65/p50 (complex) by phosphorylation.
  Evidence (PMID 17959673; Homo sapiens): In this study, we demonstrate that the phosphorylation of p50 and p65 by the catalytic subunit of protein kinase a (pkac) is essential for nf-kappab dna binding and transactivation activity. treatment with h89 and knockdown of pkac in cells led to the inhibition of phosphorylation at p50 ser(337) and p65 ser(276) and loss of dna binding by nf-kappab.
  Evidence (PMID 9660950; Homo sapiens): The transcriptional activity of nf-kappa b is stimulated upon phosphorylation of its p65 subunit on serine 276 by protein kinase a (pka).
- PRKCZ (Protein kinase C zeta type) up-regulates NfKb-p65/p50 (complex) by phosphorylation.
  Evidence (PMID 17183360; Homo sapiens): Rela is phosphorylated at: ser276 by the catalytic subunit of protein kinase a (pkac), msk1 and msk2; at ser311 by the atypical pkczeta; at ser468 by ikkbeta, ikkepsilon and glycogen-synthase kinase-3beta (gsk3beta); at ser529 by ck2; and at ser536 by ikkbeta, ikkalfa, ikkepsilon, nf-kb activating kinase (nak, also known as tank-binding kinase-1 tbk1)) and rsk1 (also known as p90 ribosomal protein s6 kinase (p90s6k)
- RPS6KA4 (Ribosomal protein S6 kinase alpha-4) up-regulates NfKb-p65/p50 (complex) by phosphorylation.
  Evidence (PMID 17183360; Homo sapiens): Rela is phosphorylated at: ser276 by the catalytic subunit of protein kinase a (pkac), msk1 and msk2; at ser311 by the atypical pkczeta; at ser468 by ikkbeta, ikkepsilon and glycogen-synthase kinase-3beta (gsk3beta); at ser529 by ck2; and at ser536 by ikkbeta, ikkalfa, ikkepsilon, nf-kb activating kinase (nak, also known as tank-binding kinase-1 tbk1)) and rsk1 (also known as p90 ribosomal protein s6 kinase (p90s6k) msk 1 and 2 can directly phosphorylate and activate transcription factors such as creb, atf1, the nf-kb isoform p65 and stat 1 and 3.
- RPS6KA5 (Ribosomal protein S6 kinase alpha-5) up-regulates NfKb-p65/p50 (complex) by phosphorylation.
  Evidence (PMID 12628924; Homo sapiens): Transcriptional activation of the nf-kappab p65 subunit by mitogen- and stress-activated protein kinase-1 (msk1)mutational analysis of p65 revealed ser276 as a target for phosphorylation and transactivation in response to tnf. Moreover, we identified msk1 as a nuclear kinase for p65, since msk1 associates with p65 in a stimulus-dependent way and phosphorylates p65 at ser276.
- TBK1 (Serine/threonine-protein kinase TBK1) up-regulates the activity of NfKb-p65/p50 (complex) by phosphorylation.
  Evidence (PMID 15489227; Homo sapiens): Constitutive and interleukin-1-inducible Phosphorylation of p65 NF-{kappa}B at Serine 536 Is Mediated by Multiple Protein Kinases Including I{kappa}B Kinase (IKK)-{alpha}, IKK{beta}, IKK{epsilon}, TRAF Family Member-Associated (TANK)-binding Kinase 1 (TBK1). Overexpressed ikkepsilon and tbk1 phosphorylate ser-536 in vivo and in vitro.
- NLRX1 (NLR family member X1) up-regulates the activity of NfKb-p65/p50 (complex) by relocalization (indirect).
  Evidence (PMID 18219313; Homo sapiens, HEK-293T cell): NLRX1 synergistically potentiated ROS production induced by tumour necrosis factor alpha, Shigella infection and double-stranded RNA, resulting in amplified NF-kappaB-dependent and JUN amino-terminal kinases-dependent signalling. We observed that NLRX1-positive cells showed increased p65 translocation as early as 15 min after infection, an effect that was maintained over time.
- NOTCH2 (Neurogenic locus notch homolog protein 2) increases the expression of NfKb-p65/p50 (complex) by transcriptional regulation (indirect).
  Evidence (PMID 31801970; Homo sapiens, PANC-1 cell): The interaction of Notch2 and MDK was observed in vitro, with the treatment of Notch2–positive PDAC cells with soluble MDK resulting in Notch2 activation and linked to upregulation of Notch downstream targets (Hes-1 and NF-kB/RelA)
- SCF-betaTRCP (complex: SKP1, CUL1, BTRC) up-regulates the activity of NfKb-p65/p50 (complex) by ubiquitination.
  Evidence (PMID 11295495; Chlorocebus aethiops): The scf-betatrcp complex is responsible for the ubiquitination of p100 and p105 following their phosphorylation by ikk.
- Angiotensin 1-7 (Angiotensinogen) down-regulates the activity of NfKb-p65/p50 (complex) (indirect).
  Evidence (PMID 24168260; Homo sapiens): We hypothesized that the ACE2/Ang-(1-7)/Mas axis protects against pulmonary fibrosis by inhibiting the MAPK/NF-κB pathway.In summary, our study demonstrate that exogenous Ang-(1-7) and ACE2 overexpression protect against BLM- or AngII-induced pulmonary fibrosis by down-regulating the MAPK/NF-κB pathway. However, constant infusion of Ang-(1-7) paradoxically initiates an inflammatory response in the lungs. The antifibrotic effects of Ang-(1-7) noted here make the heptapeptide a strong candidate for a therapeutic target in humans with pulmonary fibrosis.
- IFNG (Interferon gamma) down-regulates the activity of NfKb-p65/p50 (complex) (indirect).
  Evidence (PMID 23667107; Mus musculus): Early inhibition of IL-1β expression by IFN-γ is mediated by impaired binding of NF-κB to the IL-1β promoter but is independent of nitric oxide.
- MFGE8 (Lactadherin) down-regulates the activity of NfKb-p65/p50 (complex) (indirect).
  Evidence (PMID 19020771; Rattus norvegicus, macrophage): In our current study, we have shown that after LPS-stimulation, MFG-E8-mediated apoptotic cell phagocytosis suppresses various ERK1/2, p38, JNK, and NFκB activation, resulting in a lower TNF-α release. We also explored whether MFG-E8 helps to suppress the proinflammatory pathway within RPMs. We hence incubated the macrophages with apoptotic cells and stimulated them with LPS and examined the activation of MAP kinase and NFkB pathways after the exogenous addition of recombinant MFG-E8 (rMFG-E8). While apoptotic cells alone had no effect on these pathways, the addition of rMFG-E8 to apoptotic cells prior to phagocytosis and LPS stimulation had a marked suppressive effect on all of the investigated pathways, particularly on the p38 and NFκB pathways that play a key role in the cytokine response of macrophages
- N (Nucleoprotein, Severe acute respiratory syndrome-related coronavirus) down-regulates the activity of NfKb-p65/p50 (complex) (indirect).
  Evidence (PMID 17108024; Homo sapiens): The data presented here indicate that N protein inhibits interferon production, while ORF 3b and ORF 6 proteins are able to inhibit both interferon production and interferon signaling. IRF-3 activation is inhibited in cells that express ORF 3b, ORF 6, or N protein, and NF-κB is inhibited in cells expressing N protein.
- PPARG (Peroxisome proliferator-activated receptor gamma) represses the expression of NfKb-p65/p50 (complex) (indirect).
  Evidence (PMID 17681149; Homo sapiens, macrophage): Transcriptional repression of inflammatory response genes occurs by negative interference of PPARg with the nuclear factor kB (NF-kB), signal transducer and activator of transcription (STAT), and activating protein 1 (AP-1) signaling pathways
- SMAD3/SMAD4 (complex: SMAD3, SMAD4) down-regulates the activity of NfKb-p65/p50 (complex) (indirect).
  Evidence (PMID 10973958; Homo sapiens, macrophage): NF-kB-, AP-1-, and Smad3-driven promoters all require p300/CREB-binding protein for their transactivation. Previous studies have suggested that NF-kB- and AP-1-driven promoters can be inhibited by competitive recruitment of coactivators such as p300/CPB to other unrelated promoters. We hypothesized that NF-kB and AP-1 compete with Smad3 for limiting quantities of p300. This hypothesis predicts that added p300 should alleviate TGF-b1/Smad3-mediated inhibition of inflammatory genes. Conversely, increasing doses of TGF-b1/Smad3 would compete away even overexpressed p300 from NF-kB/AP- 1-driven promoters.
- SOCS3 (Suppressor of cytokine signaling 3) down-regulates NfKb-p65/p50 (complex) (indirect).
  Evidence (PMID 16543409; Homo sapiens): Suppressor of cytokine signaling (SOCS)-3 was shown to inhibit IL-1-induced transcription and activation of NFkappaB and the MAPKs JNK and p38, but the mechanism is unknown
- TLR2 (Toll-like receptor 2) down-regulates the activity of NfKb-p65/p50 (complex) (indirect).
  Evidence (PMID 19185596; Homo sapiens, peripheral blood mononuclear cell): S protein is a ligand for human TLR2. S protein utilizes toll-like receptor 2(TLR 2) to increase IL-8 production.Our results show that SARS S protein in a soluble form increased IL-8 production through hTLR2 ligand interaction. we have provided evidence that S protein induces IL-8 in PBMC in vitro and in THP-1 cells. The ability of S protein to increase IL-8 mRNA was mediated by activation of NF-κB possibly via TLR2 ligand and could be inhibited by the NF-κB inhibitor TPCK. The ability to detect elevated NF-κB transcription factor activity in the nucleus in response to S protein suggests that this most likely occurs by the mechanism of induction. Moreover increased secretion of IL-8 and IL-6 cytokines indicated that levels of proinflammatory mediators could be enhanced by S protein interaction with monocyte macrophages and could stimulate NK, neutrophil and monocyte migration to the site of infection.
- HDAC1 (Histone deacetylase 1) down-regulates NfKb-p65/p50 (complex) by binding.
  Evidence (PMID 17183360; Homo sapiens): Phosphorylation at thr505 by the chk1 inhibits rela transactivation and results in its increased association with hdac1.
- MEN1 (Menin) down-regulates NfKb-p65/p50 (complex) by binding.
  Evidence (PMID 11526476; Homo sapiens): Menin represses p65-mediated transcriptional activation on nf-kappab sites in a dose-dependent and specific manner.
- NFKBIA (NF-kappa-B inhibitor alpha) down-regulates the activity of NfKb-p65/p50 (complex) by binding.
  Evidence (PMID 9914500; Homo sapiens): In nonstimulated cells, nf-kappab is present in the cytosol where it is complexed to its inhibitor ikappab however, we found that only one of the activities, namely the ikk1/2 complex, exists as a pre-assembled kinase-substrate complex in which the ikks are directly or indirectly associated with several nf-kappab-related and ikappab-related proteins: rela, relb, crel, p100, p105, ikappa balpha, ikappa bbeta and ikappa bepsilon.
  Evidence (PMID 1340770; Homo sapiens): Nf-kappa b is an inducible transcription factor comprised of a 50-kd (p50) and a 65-kd (p65) subunit. Induction of nf-kappa b activity, which is a critical event in many signal transduction pathways, involves release from a cytoplasmic inhibitory protein, i kappa b, followed by translocation of the active transcription factor complex into the nucleus. we demonstrate by in vitro and in vivo methods that the recently cloned i kappa b/mad-3 interacts with both the p50 and p65 subunits of nf-kappa b
- NFKBIE (NF-kappa-B inhibitor epsilon) down-regulates NfKb-p65/p50 (complex) by binding.
  Evidence (PMID 12835716; Homo sapiens, leukemia cell): Nf-kb is normally sequestered in the cell cytoplasm by binding to ikbx, ikbb, ikbe
- STAT1 (Signal transducer and activator of transcription 1-alpha/beta) down-regulates NfKb-p65/p50 (complex) by binding.
  Evidence (PMID 16481475; Homo sapiens): Acetylated stat1 is able to interact with nf-kappab p65. As a consequence, p65 dna binding, nuclear localization, and expression of anti-apoptotic nf-kappab target genes decrease.
- STAT6 (Signal transducer and activator of transcription 6) down-regulates the activity of NfKb-p65/p50 (complex) by binding.
  Evidence (PMID 10982806; Homo sapiens, macrophage): STAT6 mediates suppression of STAT1 and NF-kB-dependent transcription by distinct mechanisms. Both processes are dependent upon the STAT6 transactivation domain and may involve sequestration of necessary but different transcriptional coactivator proteins. These two suppressive mechanisms are controlled differentially by the nature of the STAT6 DNA-binding site
- TSC22D3 (TSC22 domain family protein 3) down-regulates the activity of NfKb-p65/p50 (complex) by binding.
  Evidence (PMID 11468175; Homo sapiens, HEK-293 cell): GILZ inhibits NF-kappaB nuclear translocation and DNA binding due to a direct protein-to-protein interaction of GILZ with the NF-kappaB subunits.
- KDM2A (Lysine-specific demethylase 2A) down-regulates NfKb-p65/p50 (complex) by demethylation.
  Evidence (PMID 20080798; Homo sapiens): Fbxl11 and nsd1 have opposite effects on nf-kb; both bind to p65 subunit after activation of nf-kb. / nsd1 activates nf-kb and reverses the inhibitory effect of fbxl11 / these data confirm that fbxl11 and nsd1 constitute an enzyme pair that methylates and demethylates p65 on k218 and 221 in response to cytokine stimulation.
- RPGRIP1L (Protein fantom) down-regulates NfKb-p65/p50 (complex) by demethylation.
  Evidence (PMID 20080798; Homo sapiens): Fbxl11 and nsd1 have opposite effects on nf-kb; both bind to p65 subunit after activation of nf-kb. / nsd1 activates nf-kb and reverses the inhibitory effect of fbxl11 / these data confirm that fbxl11 and nsd1 constitute an enzyme pair that methylates and demethylates p65 on k218 and 221 in response to cytokine stimulation.
- PPP2CA (Serine/threonine-protein phosphatase 2A catalytic subunit alpha isoform) down-regulates NfKb-p65/p50 (complex) by dephosphorylation.
  Evidence (PMID 11591705; Homo sapiens, melanoma cell): Rela was dephosphorylated by a purified pp2a core enzyme, a heterodimer formed by the catalytic subunit of pp2a (pp2ac) and pr65, in a concentration-dependent manner.These data suggest that the constitutive activation of rela in melanoma cells could be due, at least in part, to the deficiency of pp2a, which exhibits decreased dephosphorylation of nf-kappa b/rela.
- CHUK (Inhibitor of nuclear factor kappa-B kinase subunit alpha) down-regulates NfKb-p65/p50 (complex) by phosphorylation.
  Evidence (PMID 10469655; Homo sapiens): All residues of p105 phosphorylated by ikka are c-terminal; the major phosphorylation region contains three serines (ser923; ser927;ser932) and two threonines (thr927 and thr391).
- IKBKB (Inhibitor of nuclear factor kappa-B kinase subunit beta) down-regulates NfKb-p65/p50 (complex) by phosphorylation.
  Evidence (PMID 11158290; Homo sapiens): Ikkbeta phosphorylates p105 resulting in its degradation, which releases tpl2 resulting in activation of the pro-proliferative map kinase- pathway.
  Evidence (PMID 10469655; Homo sapiens): Ikkbeta phosphorylates p105 resulting in its degradation, which releases tpl2 resulting in activation of the pro-proliferative map kinase- pathway.
- PPARGC1A (Peroxisome proliferator-activated receptor gamma coactivator 1-alpha) represses the expression of NfKb-p65/p50 (complex) by transcriptional regulation (indirect).
  Evidence (PMID 20404331; Mus musculus, skeletal muscle): In mouse muscles, overexpression of PGC-1beta (like PGC-1alpha) inhibited denervation atrophy, ubiquitin ligase induction, and transcription by NFkappaB
- IKBKB (Inhibitor of nuclear factor kappa-B kinase subunit beta) acts, with unknown effect, on NfKb-p65/p50 (complex) by phosphorylation.
  Evidence (PMID 15489227; Homo sapiens): Chromatographic fractionation of cell extracts allowed the identification of two distinct enzymatic activities phosphorylating ser-536. Peak 1 represents an unknown kinase, whereas peak 2 contained ikkalpha, ikkbeta, ikkepsilon, and tbk1. collectively, our results provide evidence for at least five kinases that converge on ser-536 of p65 and a novel function for this phosphorylation site in the recruitment of components of the basal transcriptional machinery to the interleukin-8 promoter.
  Evidence (PMID 16046471; Homo sapiens): Rela is phosphorylated at ser536 by ikkbeta, ikkalfa, ikkepsilon, nf-kb activating kinase (nak, also known as tank-binding kinase-1 tbk1) and rsk1 (also known as p90 ribosomal protein s6 kinase (p90s6k) .we now present evidence that suggests that the upstream kinase ikkbeta plays an important role in tax-induced p53 inhibition through phosphorylation of p65/rela at ser-536. .Ikkbeta Plays an important role in tax-induced p53 inhibition through phosphorylation of p65/rela at ser-536. .
- NFKB1 (Nuclear factor NF-kappa-B p105 subunit) is a component of NfKb-p65/p50 (complex).
  Evidence (PMID 9450761; Homo sapiens): Here we report the crystal structure at 2.9 a resolution of the p50/p65 heterodimer bound to the kappab dna
- RELA (Transcription factor p65) is a component of NfKb-p65/p50 (complex).
  Evidence (PMID 9450761; Homo sapiens): Here we report the crystal structure at 2.9 a resolution of the p50/p65 heterodimer bound to the kappab dna